UDP-N-acetyl-alpha-D-glucosamine biosynthesis in Streptococcus agalactiae serotype V (strain ATCC BAA-611 / 2603 V/R)

Class: Nucleotide-sugar biosynthesis

Sub-pathway: N-acetyl-alpha-D-glucosamine 1-phosphate from alpha-D-glucosamine 6-phosphate (route II)
Step 2 of 2: Bifunctional protein GlmU, gene glmU (SAG1538), UniProt Q8DYE6, EC 2.7.7.23, 2.3.1.157
  alpha-D-glucosamine 1-phosphate + acetyl-CoA = N-acetyl-alpha-D-glucosamine 1-phosphate + CoA + H(+) [RHEA:13725]
  N-acetyl-alpha-D-glucosamine 1-phosphate + UTP + H(+) = UDP-N-acetyl-alpha-D-glucosamine + diphosphate [RHEA:13509]
  Cofactors: Mg(2+)
  Location: Cytoplasm
  Function: Catalyzes the last two sequential reactions in the de novo biosynthetic pathway for UDP-N-acetylglucosamine (UDP-GlcNAc). The C-terminal domain catalyzes the transfer of acetyl group from acetyl coenzyme A to glucosamine-1-phosphate (GlcN-1-P) to produce N-acetylglucosamine-1-phosphate (GlcNAc-1-P), which is converted into UDP-GlcNAc by the transfer of uridine 5-monophosphate (from uridine 5-triphosphate), a reaction catalyzed by the N-terminal domain.
  Evidence for the pathway: by sequence model

Sub-pathway: UDP-N-acetyl-alpha-D-glucosamine from N-acetyl-alpha-D-glucosamine 1-phosphate
Step 1 of 1: Bifunctional protein GlmU, gene glmU (SAG1538), UniProt Q8DYE6, EC 2.7.7.23, 2.3.1.157
  alpha-D-glucosamine 1-phosphate + acetyl-CoA = N-acetyl-alpha-D-glucosamine 1-phosphate + CoA + H(+) [RHEA:13725]
  N-acetyl-alpha-D-glucosamine 1-phosphate + UTP + H(+) = UDP-N-acetyl-alpha-D-glucosamine + diphosphate [RHEA:13509]
  Cofactors: Mg(2+)
  Location: Cytoplasm
  Evidence for the pathway: by sequence model
